Pathway: molybdopterin biosynthesis
Organism: Deinococcus radiodurans (strain ATCC 13939 / DSM 20539 / JCM 16871 / CCUG 27074 / LMG 4051 / NBRC 15346 / NCIMB 9279 / VKM B-1422 / R1)

Class: Cofactor biosynthesis

Member: Cyclic pyranopterin monophosphate synthase, gene moaC (DR_2571), UniProt Q9RRC1, EC 4.6.1.17
  (8S)-3',8-cyclo-7,8-dihydroguanosine 5'-triphosphate = cyclic pyranopterin phosphate + diphosphate [RHEA:49580]
  Function: Catalyzes the conversion of (8S)-3',8-cyclo-7,8-dihydroguanosine 5'-triphosphate to cyclic pyranopterin monophosphate (cPMP).
  Evidence for the pathway: by sequence model
